DNA polymerase epsilon catalytic subunit A (gene POLE, UniProt Q07864, HMDBP00961, locus 12q24.3); also called DNA polymerase II subunit A

Organism: Homo sapiens
Type: enzyme
EC: 2.7.7.7, 3.1.11.-
Location: Nucleus
General function: Involved in nucleotide binding
Specific function: Participates in DNA repair and in chromosomal DNA replication.
Domains: DNA_pol_B (PF00136), DNA_pol_B_exo (PF03104), DUF1744 (PF08490)

Reactions:
Deoxynucleoside triphosphate + DNA(n) = Pyrophosphate + DNA(n + 1) (experimental data)
reaction R00375 (experimental data)
reaction R00376 (experimental data)
reaction R00377 (experimental data)
reaction R00378 (experimental data)

Pathways:
Base excision repair (map03410); DNA replication (map03030); Human T-cell leukemia virus 1 infection (map05166); Nucleotide Excision Repair (SMP00478); Nucleotide excision repair (map03420); Purine metabolism (map00230); Pyrimidine metabolism (map00240)

Associated metabolites:
Pyrophosphate; dCTP; Thymidine 5'-triphosphate; dGTP; Deoxyadenosine triphosphate; Phosphate; Cladribine (PMID 19576186)

Gene Ontology:
Biological process: in utero embryonic development; G1/S transition of mitotic cell cycle; S phase of mitotic cell cycle; telomere maintenance via recombination; telomere maintenance via semi-conservative replication; nucleotide-excision repair, DNA gap filling; transcription-coupled nucleotide-excision repair; base-excision repair, gap-filling; DNA synthesis involved in DNA repair; M/G1 transition of mitotic cell cycle; DNA replication initiation
Cellular component: epsilon DNA polymerase complex; nucleoplasm
Component: nucleus; intracellular membrane-bounded organelle; membrane-bounded organelle; organelle
Function: cation binding; dna-directed dna polymerase activity; catalytic activity; zinc ion binding; transferase activity; transferase activity, transferring phosphorus-containing groups; nucleic acid binding; dna binding; transition metal ion binding; dna polymerase activity; nucleotide binding; binding; metal ion binding; nucleotidyltransferase activity; ion binding
Molecular function: 4 iron, 4 sulfur cluster binding; zinc ion binding; chromatin binding; DNA binding; metal ion binding; nucleotide binding; DNA-directed DNA polymerase activity
Process: metabolic process; macromolecule metabolic process; cellular macromolecule metabolic process; dna metabolic process; dna replication

References:
PMID 17525332, PMID 8486689, PMID 11395493, PMID 14500819